Relations of Homo sapiens DOCK3 in Comparative Toxicogenomics Database, through Pathway Commons
This database curates links between chemicals and genes. Its gene-to-gene pairs are inferred by rule, often only because both genes are linked to the same chemical, so the cited papers may not show a direct effect.

DOCK3 has its expression controlled by LINC02019 [PMID 33656867]; NOG [PMID 27188386].
DOCK3 is affected by Aflatoxin B2 alpha [PMID 30157460]; Arsenic Trioxide [PMID 20458559]; Copper [PMID 20971185]; Licochalcone B [PMID 33647349]; S-(1,2-dichlorovinyl)-L-cysteine [PMID 35811015]; aflatoxin B1 [PMID 30157460]; benzo[a]pyrene [PMID 20064835, 26001963, 27901495, 32234424]; bisphenol A [PMID 31601247]; cisplatin [PMID 27392435]; daidzein [PMID 16963248]; dorsomorphin [PMID 27188386]; ethanol [PMID 23378141]; genistein [PMID 16963248]; glycitein [PMID 16963248]; lipopolysaccharide [PMID 35811015]; methylparaben [PMID 31745603]; sodium arsenite [PMID 29361514, 34032870, 37682722]; sunitinib [PMID 31533062]; temozolomide [PMID 31758290]; valproic acid [PMID 26272509, 27188386, 28001369].